Diacylglyceryl-2-aminoethylphosphonate <=> Diacylglyceryl-N-trimethyl-2-aminoethylphosphonate
KEGG reaction R04923

Equation
Diacylglyceryl-2-aminoethylphosphonate <=> Diacylglyceryl-N-trimethyl-2-aminoethylphosphonate

Compounds
* Diacylglyceryl-2-aminoethylphosphonate (C05675, C7H12NO7PR2)
* Diacylglyceryl-N-trimethyl-2-aminoethylphosphonate (C05676, C10H19NO7PR2)

Substrate-product pairs
* Diacylglyceryl-2-aminoethylphosphonate / Diacylglyceryl-N-trimethyl-2-aminoethylphosphonate (RC01974)

Pathways
* Phosphonate and phosphinate metabolism (map00440)
* Metabolic pathways (map01100)

Comment
* incomplete reaction
* three-step reaction
* methylation
